Organism: Aspergillus fumigatus Af293
Core enzymes: none

Genes, in cluster order
- mirB (AFUA_3G03640; XP_748684.1): major facilitator superfamily transporter MirB
- sidG (AFUA_3G03650; XP_748685.1): acetyltransferase SidG
- estB (AFUA_3G03660; XP_748686.1): esterase EstB
- atrH (AFUA_3G03670; XP_748687.1): ABC transporter AtrH. EC 3.6.3.-

References: PMID 17845073, doi:10.1371/journal.ppat.0030128

The cluster makes triacetylfusarinine C (FunBGCs FBGC00375).